DCAF4: innate immunity interactions
Curated in InnateDB. Organism: Homo sapiens.

CUL4A physically associates with DCAF4 (WDR21A) (physical association). anti tag coimmunoprecipitation, epithelial cell, embryonic kidney cell line, PMID 21145461
NEDD8 physically associates with DCAF4 (WDR21A) (physical association). anti tag coimmunoprecipitation, epithelial cell, embryonic kidney cell line, PMID 21145461